Organism: Homo sapiens

Regulation collected from pathway and interaction resources:
1. UPF2 (Regulator of nonsense transcripts 2) activates [this gene product] [BioGRID, DIP, HINT, HPRD, InnateDB, IntAct, Lit-BM-17, SIGNOR, SPIKE; PMID 11073994, 888800001166, 888800001188, 16086026, 18066079, 19478851, 19503078, 11163187, 12417715, 15680326, 17469741, 18256688, 19150429, 19417104, 19556969, 35271311, 12723973, 11544179, 14527413, 16452507, 16488880, 20371770, 21145460, 24778252, 17145710]
2. SMG1 (Serine/threonine-protein kinase SMG1) activates [this gene product] [HINT, HPRD, InnateDB, PhosphoPoint, PhosphoSite, REACH, RLIMS-P, SIGNOR, SPIKE, Sparser, Wang, iPTMnet, phosphoELM; PMID 11544179, 16452507, 18256688, 19417104, 20371770, 32469312, 11331269, 18423202, 21965535, 23826386, 24115769, 23356578, 25013172, 25535763, 29768215, 31329944, 32635561, 15175154]
3. UPF3B (Regulator of nonsense transcripts 3B) activates [this gene product] [HINT, HPRD, InnateDB, IntAct, SIGNOR, SPIKE; PMID 11163187, 12417715, 15680326, 16601204, 18066079, 19417104, 19478851, 35271311, 12723973, 17145710]
4. ATM (Serine-protein kinase ATM) activates (majority of sources) or inhibits [this gene product] [PhosphoPoint, SPIKE; PMID 15175154, 17525332, 18158334]
5. ATR (Serine/threonine-protein kinase ATR) activates (majority of sources) or inhibits [this gene product] [SIGNOR, SPIKE; PMID 29192227, 17478428, 18158334]
6. MOV10 (RNA helicase MOV-10) activates [this gene product] [HINT, SIGNOR; PMID 34517762, 35271311, 27016603]
7. AKT1 (RAC-alpha serine/threonine-protein kinase) activates [this gene product] [SIGNOR; PMID 35675814]
8. AKT2 (RAC-beta serine/threonine-protein kinase) activates [this gene product] [SIGNOR; PMID 35675814]
9. AKT3 (RAC-gamma serine/threonine-protein kinase) activates [this gene product] [SIGNOR; PMID 35675814]
10. PRKDC (DNA-dependent protein kinase catalytic subunit) activates (majority of sources) or inhibits [this gene product] [SPIKE; PMID 18158334]
11. AR (Androgen receptor) regulates transcription of [this gene product] [HTRIdb; PMID 20610535]
12. SMG6 (Telomerase-binding protein EST1A) regulates transcription of [this gene product] [TRRUST; PMID 25053839]
13. UPF2 (Regulator of nonsense transcripts 2) regulates transcription of [this gene product] [TRRUST; PMID 19095803]
14. Phosphorylation at Thr28 by SMG1 [PhosphoSite, REACH, RLIMS-P, SIGNOR, Sparser; PMID 21965535, 23356578, 25013172, 25535763, 29768215, 31329944, 32635561]
15. Phosphorylation at Thr151 by AKT1 [SIGNOR; PMID 35675814]; AKT2 [SIGNOR; PMID 35675814]; AKT3 [SIGNOR; PMID 35675814]
16. Phosphorylation at Ser1073 by SMG1 [PhosphoSite]
17. Phosphorylation at Ser1078 by SMG1 [PhosphoSite]
18. Phosphorylation at Ser1084 by SMG1 [PhosphoSite]
19. Phosphorylation at Ser1089 by SMG1 [PhosphoSite, SIGNOR; PMID 23356578]
20. Phosphorylation at Ser1096 by SMG1 [HPRD, PhosphoSite, phosphoELM]
21. Phosphorylation at Ser1107 by SMG1 [PhosphoSite, SIGNOR; PMID 23356578]
22. Phosphorylation at Ser1116 by SMG1 [HPRD, PhosphoSite, phosphoELM]
23. Phosphorylation at Ser1127 by SMG1 [PhosphoSite, REACH; PMID 25535763]
24. Binding partners, no direction known: ABHD16A [HPRD, SPIKE; PMID 15231747, 17145710]; ACSS2 [HPRD, SPIKE; PMID 15231747, 17145710]; DCP1A [HINT, HPRD, IntAct, SPIKE; PMID 12417715, 16364915, 19150429, 18423202, 17145710]; DCP2 [HINT, HPRD, IntAct, SPIKE; PMID 12417715, 16364915, 17145710]; DXO [HPRD, SPIKE; PMID 15231747]; EIF3A [HPRD, IntAct, Lit-BM-17; PMID 18423202]; EIF4A3 [HINT, HPRD; PMID 18066079, 35271311, 18423202]; FAM120A [HINT, IntAct; PMID 33961781, 35271311]; GNPTG [HPRD, SPIKE; PMID 15231747, 17145710]; GSPT1 [HINT, SPIKE; PMID 18256688, 35271311]; GSPT2 [HINT, IntAct; PMID 18447585, 33961781]; HIRA [HPRD, SPIKE; PMID 15231747]; NAA38 [HPRD, SPIKE; PMID 15231747, 17145710]; NCBP1 [HINT, InnateDB; PMID 19417104, 23665581, 32960270]; NDRG1 [HPRD, SPIKE; PMID 17220478, 17145710]; PABPC1 [HINT, InnateDB; PMID 19417104, 23665581, 35271311]; PLEKHB2 [HPRD, SPIKE; PMID 15231747, 17145710]; RHOXF2 [HPRD, SPIKE; PMID 15231747]; RPRD2 [HPRD, SPIKE; PMID 15231747]; RPS6 [HINT, InnateDB; PMID 19417104, 33961781]; SMG6 [BioGRID, HINT; PMID 39331656, 38709891]; SMG7 [HINT, IntAct; PMID 23348841, 35271311]; STAU1 [HINT, HPRD, IntAct, SPIKE; PMID 15680326, 23722113, 35271311, 17145710]; UPF3A [HINT, HPRD, SPIKE; PMID 11163187, 12417715, 17145710]

Intercellular roles and location: intracellular

Target: UPF1
Identifier: Q92900
Protein name: Regulator of nonsense transcripts 1